Organism: Arabidopsis thaliana
Source: miRTarBase

Repressed targets (3):
- AP2, Integrase-type DNA-binding superfamily protein: In situ hybridization, Western blot (Functional MTI), PMID 12893888
- TOE2, target of early activation tagged (EAT) 2: Microarray, Northern blot, qRT-PCR (Functional MTI (Weak)), PMID 20110261
- SMZ, Integrase-type DNA-binding superfamily protein: Microarray, Northern blot, qRT-PCR (Functional MTI (Weak)), PMID 20110261

microRNA: ath-miR172b-3p
